(Gal)1 (GlcNAc)4 (LFuc)1 (Man)3 (Asn)1
KEGG glycan G10775

[Properties]
* Mass: 1607.5 (Asn)
* Composition: (Gal)1 (GlcNAc)4 (LFuc)1 (Man)3 (Asn)1

[Cross-references]
* CCSD
* :
* 5097
* 7804
* 7805
* 7807
* 11921
* 45819
* 46615
* GlyTouCan:
* G58667NI
* JCGGDB:
* JCGG-STR020895
